emodin O-methyltransferase
Rhea reaction RHEA:36643

Enzyme classification: EC 2.1.1.283, emodin O-methyltransferase
Equation: emodin + S-adenosyl-L-methionine = questin + S-adenosyl-L-homocysteine + H(+)
Left side:
- emodin [emodin(1−)]: CHEBI:77659; formula C15H9O5, charge -1; SMILES Cc1cc(O)c2c(c1)C(=O)c1cc([O-])cc(O)c1C2=O
- S-adenosyl-L-methionine [S-adenosyl-L-methionine zwitterion]: CHEBI:59789; formula C15H23N6O5S, charge 1; SMILES C[S+](CC[C@H]([NH3+])C(=O)[O-])C[C@H]1O[C@@H](n2cnc3c(N)ncnc32)[C@H](O)[C@@H]1O
Right side:
- questin [questin-2-olate]: CHEBI:57676; formula C16H11O5, charge -1; SMILES COc1cc([O-])cc2c1C(=O)c1c(O)cc(C)cc1C2=O
- S-adenosyl-L-homocysteine [S-adenosyl-L-homocysteine zwitterion]: CHEBI:57856; formula C14H20N6O5S, charge 0; SMILES Nc1ncnc2c1ncn2[C@@H]1O[C@H](CSCC[C@H]([NH3+])C(=O)[O-])[C@@H](O)[C@H]1O
- H(+) [hydron]: CHEBI:15378; formula H, charge 1; SMILES [H+]
Reaction SMILES (left to right): CC1=CC2=C(C(=O)C3=C(C=C([O-])C=C3O)C2=O)C(O)=C1.C[S+](CC[C@H]([NH3+])C(=O)[O-])C[C@H]1O[C@@H](N2C=NC3=C2N=CN=C3N)[C@H](O)[C@@H]1O>>COC1=C2C(=O)C3=C(O)C=C(C)C=C3C(=O)C2=CC([O-])=C1.NC1=NC=NC2=C1N=CN2[C@@H]1O[C@H](CSCC[C@H]([NH3+])C(=O)[O-])[C@@H](O)[C@H]1O.[H+]
Status: approved, chemically balanced.
Cross-references: MetaCyc RXN-13550; KEGG R10472

Enzymes curated in Swiss-Prot (2 proteins, 2 organisms):
- Aspergillus terreus (strain NIH 2624 / FGSC A1156): gedA, Class II O-methyltransferase gedA (Q0CCY5; physiological direction left-to-right; experimental; PMID:1444712, PMID:35475366)
- Aspergillus fumigatus (strain ATCC MYA-4609 / CBS 101355 / FGSC A1100 / Af293) (Neosartorya fumigata): tpcA, O-methyltransferase tpcA (Q4WQZ7; physiological direction left-to-right; curator inference; PMID:26242966)

Literature: PMID:35475366, PMID:1444712
